Reaction: hexacosanoate (MNXM1833) + NADPH (MNXM738702) = 17,20-hexacosadienal (MNXM33586) + NADP(+) (MNXM5) + H2O (WATER)
Not balanced or not checked.
Compounds:
- hexacosanoate (MNXM1833; chebi:31013), C26H51O2, charge -1, SMILES CCCCCCCCCCCCCCCCCCCCCCCCCC(=O)[O-]
- NADPH (MNXM738702; chebi:57783), C21H26N7O17P3, charge -4, SMILES NC(=O)C1=CN([C@@H]2O[C@H](COP(=O)([O-])OP(=O)([O-])OC[C@H]3O[C@@H](N4C=NC5=C4N=CN=C5N)[C@H](OP(=O)([O-])[O-])[C@@H]3O)[C@@H](O)[C@H]2O)C=CC1
- 17,20-hexacosadienal (MNXM33586; metacycM:CPD-8466), C26H48O, charge 0, SMILES CCCCC/C=C/C/C=C/CCCCCCCCCCCCCCCC=O
- NADP(+) (MNXM5; chebi:58349), C21H25N7O17P3, charge -3, SMILES NC(=O)C1=CC=C[N+]([C@@H]2O[C@H](COP(=O)([O-])OP(=O)([O-])OC[C@H]3O[C@@H](N4C=NC5=C4N=CN=C5N)[C@H](OP(=O)([O-])[O-])[C@@H]3O)[C@@H](O)[C@H]2O)=C1
- H2O (WATER; mnx:WATER), H2O, charge 0, SMILES [H]O[H]

The same reaction in each source database:
- ModelSEED: H2O + NADP + 2 H+ + 17,20-hexacosadienal = NADPH + hexacosanoate

Names: aldehyde dehydrogenase [NAD(P)+]; ALDEHYDE-DEHYDROGENASE-NADORNOP+-RXN.c.metaexp.CPD-7832_CPD-8466_NADP_NADPH; ALDH; aldehyde:NAD(P)+ oxidoreductase; aldehyde dehydrogenase [NAD(P)(+)]
EC numbers: 1.2.1.5 (aldehyde dehydrogenase [NAD(P)(+)])
Source identifiers: ModelSEED rxn36520
MetaNetX MNXR181834
